MARK2P9 (Homo sapiens): relations recorded in Comparative Toxicogenomics Database
This database curates links between chemicals and genes. Its gene-to-gene pairs are inferred by rule, often only because both genes are linked to the same chemical, so the cited papers may not show a direct effect.

MARK2P9 has its state changed by AQP7 [PMID 11972053, 32406909]; AQP9 [PMID 11972053, 19341753, 32406909]; AS3MT [PMID 28537708, 32406909]; CTSL [PMID 23968587, 32406909]; GSTO1 [PMID 16930657, 32406909]; PNP [PMID 12928150, 19248796, 32406909]; SLCO1B1 [PMID 16479312, 32406909].
MARK2P9 is affected by aristolochic acid A [PMID 33212167]; arsenite(3-) [PMID 32406909].
MARK2P9 is in a complex with G3BP1.